Val-Pro-Met-Leu-Lys
Homo sapiens, Comparative Toxicogenomics Database, MeSH C509183

Effects on cell and tissue processes:
- Val-Pro-Met-Leu-Lys inhibits the reaction [[Antagomirs results in decreased expression of MIR182 mRNA] inhibits the reaction [ethylene dichloride results in increased negative regulation of mitochondrial membrane potential]], in Fetus, Neuroglia, Cell Line, Transformed (PMID 34560092)
- Val-Pro-Met-Leu-Lys inhibits the reaction [ethylene dichloride results in increased negative regulation of mitochondrial membrane potential], in Fetus, Neuroglia, Cell Line, Transformed (PMID 34560092)
- Val-Pro-Met-Leu-Lys inhibits the reaction [[Oligoribonucleotides results in increased expression of MIR182 mRNA] which results in increased negative regulation of mitochondrial membrane potential], in Fetus, Neuroglia, Cell Line, Transformed (PMID 34560092)
